Organism: Homo sapiens
EC: 2.7.11.1
Location: Nucleus; Cytoplasm; cytoskeleton; Chromosome; Chromosome; centromere; spindle
General function: Involved in protein kinase activity
Specific function: May be directly involved in regulating the cleavage of polar spindle microtubules and is a key regulator for the onset of cytokinesis during mitosis. Component of the chromosomal passenger complex (CPC), a complex that acts as a key regulator of mitosis. The CPC complex has essential functions at the centromere in ensuring correct chromosome alignment and segregation and is required for chromatin-induced microtubule stabilization and spindle assembly. Phosphorylates 'Ser-10' and 'Ser-28' of histone H3 during mitosis. Required for kinetochore localization of BUB1 and SGOL1
Domains: Pkinase (PF00069)

Associated metabolites
Magnesium; Adenosine triphosphate; ADP; Hesperidin (PMID 10592235)

Gene Ontology
Function: protein serine/threonine kinase activity; protein kinase activity; binding; catalytic activity; transferase activity; transferase activity, transferring phosphorus-containing groups; kinase activity; nucleoside binding; purine nucleoside binding; adenyl nucleotide binding; adenyl ribonucleotide binding; atp binding
Process: phosphate metabolic process; metabolic process; phosphorus metabolic process; protein amino acid phosphorylation; cellular metabolic process; phosphorylation

References
PMID 15489334, PMID 18669648, PMID 18691976, PMID 19369195, PMID 18220336, PMID 19007248, PMID 17344846, PMID 16565220, PMID 15020684, PMID 9514916, PMID 16762494, PMID 9809983, PMID 9858806, PMID 11471245, PMID 11413462, PMID 11856369, PMID 11784863, PMID 12689593, PMID 14674694, PMID 15249581, PMID 14602875, PMID 15064709, PMID 16179162, PMID 16764853, PMID 17617734, PMID 17543862, PMID 18591255, PMID 19995937

Protein: Serine/threonine-protein kinase 12 (gene AURKB, UniProt Q96GD4, HMDBP01421, locus 17p13.1); also called AIM-1, ARK-2, Aurora kinase B, Aurora- and IPL1-like midbody-associated protein 1, Aurora-related kinase 2, Aurora/IPL1-related kinase 2, STK-1, Serine/threonine-protein kinase aurora-B